fimasartan
Homo sapiens, Comparative Toxicogenomics Database, MeSH C558933

Interactions in context:
- CYP2C9 protein results in increased hydroxylation of fimasartan (PMID 29596975)
- CYP2C9 protein results in increased metabolism of fimasartan (PMID 29596975)
- CYP2C9 protein results in increased oxidation of fimasartan (PMID 29596975)
- CYP3A4 protein results in increased metabolism of fimasartan (PMID 29596975)
- CYP3A4 protein results in increased oxidation of fimasartan (PMID 29596975)
- CYP3A5 protein results in increased metabolism of fimasartan (PMID 29596975)
- CYP3A5 protein results in increased oxidation of fimasartan (PMID 29596975)
